Damaged-DNA-Pyrimidine (cpd26924) in ModelSEED biochemistry

Synonyms: a pyrimidine base lesion in DNA

MetaCyc Damaged-DNA-Pyrimidine

Consumed in:
- Damaged-DNA-Pyrimidine <=> DNA-containing-a-Apyrimidinic-Sites (rxn26016, EC 4.2.99.18)
- H2O + Damaged-DNA-Pyrimidine <=> 5-Phospho-terminated-DNAs + 4-keto-2-pentenal + 3-Prime-Phosphate-Terminated-DNAs + Modified-Bases (rxn57315)
- H2O + Damaged-DNA-Pyrimidine <=> H+ + 3-terminal-unsaturated-sugars + 5-Phospho-terminated-DNAs + Modified-Bases (rxn58585)